MNXR199569: brassinosteroid 6-oxygenase

Reaction: 2 a reduced flavin + 3-dehydro-6-deoxoteasterone + 2 O2 = 2 an oxidized flavin + 3-dehydroteasterone + 3 H2O
Not balanced or not checked.
EC numbers: 1.14.14.179 (brassinosteroid 6-oxygenase)

The same reaction in each source database:
- MetaCyc RXN-22830: 3-dehydro-6-deoxoteasterone + 2 dioxygen + 2 a reduced [NADPH-hemoprotein reductase] => 3-dehydroteasterone + 3 H2O + 2 an oxidized [NADPH-hemoprotein reductase]
